benzo(k)fluoranthene
Rattus norvegicus, Comparative Toxicogenomics Database, MeSH C022921

Benzo(k)fluoranthene results in increased activity of protein:
- Ahr (PMID 25500124)
- Cyp1a1 (PMID 10190573)

Benzo(k)fluoranthene results in increased expression of mRNA:
- Cyp1a1 (PMID 10190573)

Benzo(k)fluoranthene results in increased expression of protein:
- Cyp1a1 (PMID 10190573)

Benzo(k)fluoranthene results in decreased expression of protein:
- Esr1 (PMID 18634860)

Interactions in context:
- benzo(k)fluoranthene binds to and results in increased activity of AHR protein (PMID 11525907, 12850102, 20634293)
- fluoranthene inhibits the reaction [benzo(k)fluoranthene results in increased activity of CYP1A1 protein] (PMID 9586956)
